tomatid-5-en-3-one (cpd47042) in ModelSEED biochemistry

formula C27H42NO2, charge 1, mass 411.626; SMILES C[C@H]1CC[C@]2([NH2+]C1)O[C@H]1C[C@H]3[C@@H]4CC=C5CC(=O)CC[C@]5(C)[C@H]4CC[C@]3(C)[C@H]1[C@@H]2C; InChIKey ORMODAWSCPCRNN-HMLYJFOKSA-O

MetaCyc CPD-23300

Formed in:
- NADP + dehydrotomatidine <=> NADPH + H+ + tomatid-5-en-3-one (rxn58927)
Consumed in:
- tomatid-5-en-3-one <=> tomatid-4-en-3-one (rxn59904)